Reaction: 1-(4-methoxyphenyl)-N-methyl-N-[(3-methyloxetan-3-yl)methyl]methanamine + H2O = 2-{[(4-methoxybenzyl)(methyl)amino]methyl}-2-methylpropane-1,3-diol
Mass and charge balanced.
Compounds:
- 1-(4-methoxyphenyl)-N-methyl-N-[(3-methyloxetan-3-yl)methyl]methanamine (MNXM745714; chebi:139161), C14H22NO2, charge 1, SMILES COC1=CC=C(C[NH+](C)CC2(C)COC2)C=C1
- H2O (WATER; mnx:WATER), H2O, charge 0, SMILES [H]O[H]
- 2-{[(4-methoxybenzyl)(methyl)amino]methyl}-2-methylpropane-1,3-diol (MNXM745716; chebi:139164), C14H24NO3, charge 1, SMILES COC1=CC=C(C[NH+](C)CC(C)(CO)CO)C=C1

The same reaction in each source database:
- KEGG: 1-(4-Methoxyphenyl)-N-methyl-N-[(3-methyloxetan-3-yl)methyl]methanamine + H2O <=> 2-({[(4-Methoxyphenyl)methyl](methyl)amino}methyl)-2-methylpropane-1,3-diol
- MetaCyc: 1-(4-methoxyphenyl)-N-methyl-N-[(3-methyloxetan-3-yl)methyl]methanamine + H2O => 2-{[(4-methoxybenzyl)(methyl)amino]methyl}-2-methylpropane-1,3-diol
- Rhea: 1-(4-methoxyphenyl)-N-methyl-N-[(3-methyloxetan-3-yl)methyl]methanamine + H2O = 2-{[(4-methoxybenzyl)(methyl)amino]methyl}-2-methylpropane-1,3-diol
- ModelSEED: H2O + 1-(4-methoxyphenyl)-N-methyl-N-[(3-methyloxetan-3-yl)methyl]methanamine = 2-{[(4-methoxybenzyl)(methyl)amino]methyl}-2-methylpropane-1,3-diol

Names: microsomal epoxide hydrolase
EC numbers: 3.3.2.9 (microsomal epoxide hydrolase)
Source identifiers: KEGG R11930, MetaCyc RXN-19352, Rhea 55764, ModelSEED rxn44192
MetaNetX MNXR170574
